Reaction: S-1,5-Cyclohexadiene-1-carboxylate coenzymeA <-> Cyclohex-1,4-diene-1-carboxyl-CoA (SABIO-RK)